RHEA:18137: 3beta-hydroxy-5alpha-steroid dehydrogenase

Enzyme classification: EC 1.1.1.278, 3beta-hydroxy-5alpha-steroid dehydrogenase
Equation: 3beta-hydroxy-5alpha-pregnane-20-one + NADP(+) = 5alpha-pregnane-3,20-dione + NADPH + H(+)
Left side:
- 3beta-hydroxy-5alpha-pregnane-20-one [3β-hydroxy-5α-pregnan-20-one]: CHEBI:11909; formula C21H34O2, charge 0; SMILES CC(=O)[C@H]1CC[C@H]2[C@@H]3CC[C@H]4C[C@@H](O)CC[C@]4(C)[C@H]3CC[C@]12C
- NADP(+) [NADP(3−)]: CHEBI:58349; formula C21H25N7O17P3, charge -3; SMILES NC(=O)c1ccc[n+]([C@@H]2O[C@H](COP(=O)([O-])OP(=O)([O-])OC[C@H]3O[C@@H](n4cnc5c(N)ncnc54)[C@H](OP(=O)([O-])[O-])[C@@H]3O)[C@@H](O)[C@H]2O)c1
Right side:
- 5alpha-pregnane-3,20-dione [5α-pregnane-3,20-dione]: CHEBI:28952; formula C21H32O2, charge 0; SMILES CC(=O)[C@H]1CC[C@H]2[C@@H]3CC[C@H]4CC(=O)CC[C@]4(C)[C@H]3CC[C@]12C
- NADPH [NADPH(4−)]: CHEBI:57783; formula C21H26N7O17P3, charge -4; SMILES NC(=O)C1=CN([C@@H]2O[C@H](COP(=O)([O-])OP(=O)([O-])OC[C@H]3O[C@@H](n4cnc5c(N)ncnc54)[C@H](OP(=O)([O-])[O-])[C@@H]3O)[C@@H](O)[C@H]2O)C=CC1
- H(+) [hydron]: CHEBI:15378; formula H, charge 1; SMILES [H+]
Reaction SMILES (left to right): [H][C@@]12CC[C@]3([H])[C@]([H])(CC[C@@]4(C)[C@@]3([H])CC[C@]4([H])C(C)=O)[C@@]1(C)CC[C@H](O)C2.NC(=O)C1=CC=C[N+]([C@@H]2O[C@H](COP(=O)([O-])OP(=O)([O-])OC[C@H]3O[C@@H](N4C=NC5=C4N=CN=C5N)[C@H](OP(=O)([O-])[O-])[C@@H]3O)[C@@H](O)[C@H]2O)=C1>>[H][C@@]12CC[C@]3([H])[C@]([H])(CC[C@]4(C)[C@@H](C(C)=O)CC[C@@]34[H])[C@@]1(C)CCC(=O)C2.NC(=O)C1=CN([C@@H]2O[C@H](COP(=O)([O-])OP(=O)([O-])OC[C@H]3O[C@@H](N4C=NC5=C4N=CN=C5N)[C@H](OP(=O)([O-])[O-])[C@@H]3O)[C@@H](O)[C@H]2O)C=CC1.[H+]
Status: approved, chemically balanced.
Gene Ontology function: GO:0033704 3-beta-hydroxy-5-alpha-steroid dehydrogenase (NADP+) activity
Cross-references: MetaCyc 1.1.1.278-RXN; KEGG R07138
Comment: Published in: Lindemann, P. and Luckner, M. Biosynthesis of pregnane derivatives in somatic embryos of Digitalis lanata. Phytochemistry, 46, (1997) 507-513.

Literature: PMID:2291772
